ADGRV1
Organism: Homo sapiens
Identifier: Q8WXG9
Protein name: Adhesion G protein-coupled receptor V1

Regulation collected from pathway and interaction resources:
IFNE (Interferon epsilon) acts on ADGRV1 [CellTalkDB; PMID 32103204]
XCL1 (Lymphotactin) acts on ADGRV1 [CellTalkDB; PMID 32103204]
EGR1 (Early growth response protein 1) regulates transcription of ADGRV1 [PAZAR, ReMap, DoRothEA confidence B; PMID 20690147]
FOXP3 (Forkhead box protein P3) regulates transcription of ADGRV1 [HTRIdb; PMID 20554955]
Binding partners, no direction known: MYO7A [SPIKE; PMID 17567809]

Intercellular roles and location: adhesion, cell surface, extracellular, intracellular, matrix adhesion, plasma membrane, plasma membrane transmembrane, receptor, transmembrane